MNXR162738: Transport of Sphingomyelin (D18:1/14:0), Active Transport

Reaction: H(+) (MNXM1) [side 1] + ADP (MNXM40333) [side 1] + Sm (D18:1/14:0), Sphingomyelin (MNXM744887) [side 2] + phosphate (MNXM9) [side 1] = ATP (MNXM3) [side 1] + Sm (D18:1/14:0), Sphingomyelin (MNXM744887) [side 1] + H2O (WATER) [side 1]
Mass and charge balanced. Transport between compartments.
Compounds:
- H(+) (MNXM1; mnx:PROTON), H, charge 1, SMILES [H+]
- ADP (MNXM40333; chebi:456216), C10H12N5O10P2, charge -3, SMILES NC1=NC=NC2=C1N=CN2[C@@H]1O[C@H](COP(=O)([O-])OP(=O)([O-])[O-])[C@@H](O)[C@H]1O
- Sm (D18:1/14:0), Sphingomyelin (MNXM744887; biggM:sphmyln18114_hs), C37H76N2O6P, charge 1, SMILES CCCCCCCCCCCCC/C=C/C(O)C(COP(=O)(O)OCC[N+](C)(C)C)NC(=O)CCCCCCCCCCCCC
- phosphate (MNXM9; chebi:43474), HO4P, charge -2, SMILES [H]OP(=O)([O-])[O-]
- ATP (MNXM3; chebi:30616), C10H12N5O13P3, charge -4, SMILES NC1=NC=NC2=C1N=CN2[C@@H]1O[C@H](COP(=O)([O-])OP(=O)([O-])OP(=O)([O-])[O-])[C@@H](O)[C@H]1O
- H2O (WATER; mnx:WATER), H2O, charge 0, SMILES [H]O[H]

The same reaction in each source database:
- BiGG SPHMYLN18114_hs_ATPt (Transport of Sphingomyelin (D18:1/14:0), Active Transport): ADP C10H12N5O10P2 [cytosol] + H+ [cytosol] + Phosphate [cytosol] + Sm (D18:1/14:0), Sphingomyelin [extracellular] = ATP C10H12N5O13P3 [cytosol] + H2O H2O [cytosol] + Sm (D18:1/14:0), Sphingomyelin [cytosol]
